Reaction: GTP + 2'-Deoxycytidine <-> dCMP + GDP (SABIO-RK)

Bacillus subtilis: deoxycytidine kinase (EC 2.7.1.74), dck (P37529). Source: Deoxyadenosine/deoxycytidine kinase from Bacillus subtilis. Purification, characterization, and physiological function (PMID 6251049).
  2'-Deoxycytidine + GTP => GDP + dCMP; rate law Michaelis-Menten; pH 8.5, 37 °C; concentration(GTP) 0 to 0.0005 M, concentration(2'-Deoxycytidine) 2e-05 M, Km(GTP) 0.00016 ± 2e-05 M
  2'-Deoxycytidine + GTP => dCMP + GDP; rate law Michaelis-Menten; pH 8.5, 37 °C; Km(2'-Deoxycytidine) 3.3e-06 ± 9e-07 M, concentration(GTP) 0.0005 M, concentration(2'-Deoxycytidine) 0 to 4e-05 M